Curated chemical-gene interactions, Comparative Toxicogenomics Database
Organism: Homo sapiens

The compound results in decreased phosphorylation of protein:
- AKT1, GAB1, STAT3 (PMID 22553343)
- MAPK1, MAPK3 (PMID 21502504)
- ALK (PMID 21233844)

The compound results in decreased activity of protein mutant form:
- ALK (PMID 21030459)

Interactions in context:
- HGF protein inhibits the reaction [the compound results in decreased phosphorylation of AKT1 protein] (PMID 22553343)
- ALK protein mutant form inhibits the reaction [the compound results in decreased phosphorylation of ALK protein] (PMID 21948233)
- ALK protein mutant form results in decreased susceptibility to the compound (PMID 21791641, 21948233)
- EGF protein inhibits the reaction [the compound results in decreased phosphorylation of ALK protein] (PMID 22843788)
- [Ethylnitrosourea results in increased mutagenesis of ALK protein] which results in decreased susceptibility to the compound (PMID 22034911)
- HGF protein inhibits the reaction [the compound results in decreased phosphorylation of ALK protein] (PMID 22553343)
- the compound inhibits the reaction [ALK protein results in increased expression of MYCN mRNA] (PMID 22286764)
- the compound inhibits the reaction [ALK protein results in increased expression of MYCN protein] (PMID 22286764)
- [the compound results in decreased phosphorylation of ALK protein] which results in increased susceptibility to Dronabinol (PMID 21233844)
- EGF protein inhibits the reaction [the compound results in decreased phosphorylation of MAPK1 protein] (PMID 22843788)
- EGF protein inhibits the reaction [the compound results in decreased phosphorylation of MAPK3 protein] (PMID 22843788)
- EGF protein inhibits the reaction [the compound results in decreased phosphorylation of STAT3 protein] (PMID 22843788)
- EGF protein results in decreased susceptibility to the compound (PMID 22553343)
- [EGF protein results in increased phosphorylation of and results in increased activity of EGFR protein] which results in decreased susceptibility to the compound (PMID 22843788)
- [EGF protein results in increased phosphorylation of and results in increased activity of ERBB2 protein] which results in decreased susceptibility to the compound (PMID 22843788)
- [EGF protein results in increased phosphorylation of and results in increased activity of ERBB3 protein] which results in decreased susceptibility to the compound (PMID 22843788)
- EGFR protein results in decreased susceptibility to the compound (PMID 21791641)
- GAB1 protein promotes the reaction [HGF protein results in decreased susceptibility to the compound] (PMID 22553343)
- HGF protein inhibits the reaction [the compound results in decreased phosphorylation of GAB1 protein] (PMID 22553343)
- HBEGF protein results in decreased susceptibility to the compound (PMID 22553343)
- HGF protein inhibits the reaction [the compound results in decreased phosphorylation of MAPK1 protein] (PMID 22553343)
- HGF protein inhibits the reaction [the compound results in decreased phosphorylation of MAPK3 protein] (PMID 22553343)
- HGF protein results in decreased susceptibility to the compound (PMID 22553343)
- MET protein promotes the reaction [HGF protein results in decreased susceptibility to the compound] (PMID 22553343)
- N-(2-fluoro-4-((2-(4-(4-methylpiperazin-1-yl)piperidin-1-yl)carbonylaminopyridin-4-yl)oxy)phenyl)-N'-(4-fluorophenyl)cyclopropane-1,1-dicarboxamide inhibits the reaction [HGF protein results in decreased susceptibility to the compound] (PMID 22553343)
- TGFA protein results in decreased susceptibility to the compound (PMID 22553343)

Effects on cell and tissue processes:
- the compound results in increased positive regulation of cell death, in Epithelial Cells, Cell Line, Tumor (PMID 25125259)

Compound: NVP-TAE684 (MeSH C516714)
